MNXR205827: reaction in the MetaNetX namespace

Reaction: hydrogencarbonate (MNXM1094693) [side 1] + isochenodeoxycholate (MNXM57865) [side 2] = hydrogencarbonate (MNXM1094693) [side 2] + isochenodeoxycholate (MNXM57865) [side 1]
Mass and charge balanced. Transport between compartments.

The same reaction in each source database:
- VMH ICDCHOLt: Bicarbonate [cytosol] + Isochenodeoxycholate [extracellular] => Bicarbonate [extracellular] + Isochenodeoxycholate [cytosol]
